St6gal1, ST6 beta-galactosamide alpha-2,6-sialyltranferase 1 (Rattus norvegicus)
============================================================

Lipid-related gene in the LIPID MAPS Proteome Database (LMP012479). Gene ID 25197. UniProt P13721.

Synonyms: Siat1;
Alternate names: beta-galactoside alpha-2,6-sialyltransferase 1; ST6GalI; ST6Gal I; alpha 2,6-ST 1; beta galactoside alpha 2,6 sialyltransferase 1; Sialyltransferase 1 (beta-galactoside alpha-26-sialytransferase); Sialyltransferase 1 (beta-galactoside alpha-2,6-sialytransferase); CMP-N-acetylneuraminate-beta-galactosamide-alpha-2,6-sialyltransferase 1;
Map Location: 11q23
EC Number: 2.4.99.1
Summary: may be involved in cell-type specific terminal glycosylation [RGD, Feb 2006]
Catalytic Activity: CMP-N-acetylneuraminate + beta-D-galactosyl- 1,4-N-acetyl-beta-D-glucosamine = CMP + alpha-N-acetylneuraminyl- 2,6-beta-D-galactosyl-1,4-N-acetyl-beta-D-glucosamine
Function: Transfers sialic acid from CMP-sialic acid to galactose- containing acceptor substrates
Pathway: Protein modification; protein glycosylation.
Ptm: The soluble form derives from the membrane form by proteolytic processing.
Similarity: Belongs to the glycosyltransferase 29 family
Subcellular Location: Golgi apparatus, Golgi stack membrane; Single-pass type II membrane protein. Secreted. Note=Membrane- bound form in trans cisternae of Golgi. Secreted into the body fluid.
Tissue Specificity: Strongly expressed in liver, spleen, lung, kidney and submaxillary gland and weakly in heart and brain.
KEGG pathways: Metabolic pathways; N-Glycan biosynthesis; N-glycan biosynthesis, complex type; Other types of O-glycan biosynthesis
Reactome pathways: Asparagine N-linked glycosylation; Biosynthesis of the N-glycan precursor (dolichol lipid-linked oligosaccharide, LLO) and transfer to a nascent protein; Metabolism of proteins; N-Glycan antennae elongation; N-glycan antennae elongation in the medial/trans-Golgi; O-linked glycosylation; O-linked glycosylation of mucins; Post-translational protein modification; Sialic acid metabolism; Synthesis of substrates in N-glycan biosythesis; Termination of O-glycan biosynthesis; Transport to the Golgi and subsequent modification
GO function: beta-galactoside alpha-2,6-sialyltransferase activity (ISS)
GO process: N-acetylneuraminate metabolic process (ISS); protein N-linked glycosylation via asparagine (ISS); sialylation (ISS)
GO component: extracellular region (IEA); integral component of Golgi membrane (IEA)
Domains: Glycosyl transferase, family 29; Sialyltransferase